Olfr589 (MGI:MGI:3030423)
GO-CAM causal activity model. Organism: Mus musculus.

Annotated activities:
- Or52e2 acts causally upstream of or within G protein-coupled receptor signaling pathway [sequence alignment: PMID 14611657]
- Or52e2 acts causally upstream of or within sensory perception of smell [sequence alignment: PMID 14611657]
- Or52e2 has olfactory receptor activity [sequence alignment: PMID 14611657]
Other statements:
- Or52e2 (located in membrane) [sequence alignment: PMID 14611657]